Possible Homo sapiens genes, matched automatically to the figure's text: TNFRSF12A, TNFSF12, CXCL6, CXCL11, FOS, CXCL2, CXCL12, CXCL14, JUN, CXCL5, FOSB, AKT2, FBXO32, CXCL13, FOXO6, FOSL2, FOSL1, AKT1, TRIM63, PPBP, CXCL9, CXCL10, JUNB, NFKB1, JUND, FOXO4, AKT3, CXCL1, PF4, FOXO3, CXCL8, FOXO1, CXCL3

Caption: Binding of trimeric TWEAK to Fn14 receptor leads to the recruitment of cIAPs and various TRAFs resulting in the activation of multiple downstream signaling cascades. TWEAK stimulates the NF-κB pathway which causes translocation of NF-κB into the nucleus and expression of several genes such as MuRF1 which activate UPS system. TWEAK also activates MAPK signaling cascades resulting in the activation of the AP1 transcription factor and gene expression. The activated genes also include cytokines, chemokines and MMPs which contribute to collagen remodeling and fibrosis. TWEAK-Fn14 system inhibits Akt signaling and thus the activation Foxo family transcription factors leading to proteolytic degradation through enhanced expression of MAFBx and MuRF1. TWEAK also induces the expression of the components of autophagy lysosomal system and activates caspases in cultured myotubes to induce atrophy. TWEAK inhibits the expression of PGC1α which results in the inhibition of mitochondria biogenesis. TRAF, TNF receptor-associated factor; cIAP; cellular inhibitor of apoptosis; AP1, activator protein-1; FOXO, Forkhead box O.
Paper: The TWEAK-Fn14 Pathway: A Potent Regulator of Skeletal Muscle Biology in Health and Disease. Marjan M. Tajrishi, et al. Cytokine Growth Factor Rev. ;25(2):215-225. PMC3999262, F3
Pathway figure: TWEAK-Fn14 Pathway: A Potent Regulator of Skeletal Muscle Biology in Health and Disease
